Bridge-like lipid transfer protein family
Organism: Homo sapiens
Source: HGNC, mainclass

Members (10):
ATG2A, ATG2B, BLTP1, BLTP2, BLTP3A, BLTP3B, VPS13A, VPS13B, VPS13C, VPS13D